Organism: Leptothrix cholodnii (strain ATCC 51168 / LMG 8142 / SP-6) (Leptothrix discophora (strain SP-6))

Sub-pathway: L-homocysteine from S-adenosyl-L-homocysteine
Step 1 of 1: Adenosylhomocysteinase, gene ahcY (Lcho_0119), UniProt B1Y647, EC 3.13.2.1
  S-adenosyl-L-homocysteine + H2O = L-homocysteine + adenosine [RHEA:21708]
  Cofactors: NAD(+)
  Location: Cytoplasm
  Function: May play a key role in the regulation of the intracellular concentration of adenosylhomocysteine.
  Evidence for the pathway: by sequence model

Pathway: L-homocysteine biosynthesis (amino-acid biosynthesis) in Leptothrix cholodnii (strain ATCC 51168 / LMG 8142 / SP-6) (Leptothrix discophora (strain SP-6)).
